Complex: DRD3-MTNR1A complex
Species: Homo sapiens
Database: CORUM
Synonyms: DRD3-MT1 complex
Functions: G protein-coupled receptor signaling pathway; G protein-coupled dopamine receptor signaling pathway; melatonin receptor activity
Disease: Significant expression of D3R-MT1R (DRD3-MTNR1A) and D3R-MT1R was associated with normotensive conditions, whereas expression diminished in a cell model of hypertension. A clear trend of expression reduction was observed in samples from glaucoma cases. The trend was marked but no statistical analysis was possible as the number of available eyes was 2 (PMID: 31936298).
Cell line: HEK-293T cells; non-pigmented ciliary body epithelial cells
Purification: bioluminescence resonance energy transfer; proximity ligation assay
Reference: PMID 31936298

Subunits (2):
- MTNR1A (melatonin receptor 1A): Melatonin receptor type 1A
- DRD3 (dopamine receptor D3): D(3) dopamine receptor
